Organism: Bos taurus
Type: enzyme
General function: Amino acid transport and metabolism

## Associated metabolites
L-Phenylalanine; L-Leucine; L-Tryptophan

## Pathways
Kidney Function (SMP0119376)

Protein: Blood-brain barrier large neutral amino acid transporter (gene LAT, UniProt Q9TU26, BMDBP02160)